Text mining of the figure suggests these Homo sapiens genes: CASP4, CASP7, CASP9, CASP10, CASP8, CASP14, CASP1, CASP12, CASP2, CASP5, CASP6, CASP3

Paper: Distinct death mechanisms in Drosophila development. Hyung Don Ryoo, et al. Curr Opin Cell Biol. ;22(6):889-895. PMC2993842
